Cnpy3: innate immunity interactions
Curated in InnateDB. Organism: Mus musculus.

HSP90B1 interacts with Cnpy3 (physical association). anti tag coimmunoprecipitation, epithelial cell, embryonic kidney cell line, PMID 20865800
Hsp90b1 interacts with Cnpy3 (physical association). anti bait coimmunoprecipitation, macrophage, ascites, PMID 20865800; anti tag coimmunoprecipitation, precursor B cell, PMID 22223641
Hsp90b1 physically interacts with Cnpy3 (physical interaction). pull down, PMID 20865800